Organism: Shigella flexneri

Sub-pathway: L-valine from pyruvate
Step 1 of 4: Acetolactate synthase isozyme 2 small subunit, gene ilvM (SF3844), UniProt P0ADG3, EC 2.2.1.6
  2 pyruvate + H(+) = (2S)-2-acetolactate + CO2 [RHEA:25249]
  Cofactors: Mg(2+), thiamine diphosphate
Step 2 of 4: Ketol-acid reductoisomerase (NADP(+)), gene ilvC (SF3848), UniProt Q7UB34, EC 1.1.1.86
  (2R)-2,3-dihydroxy-3-methylbutanoate + NADP(+) = (2S)-2-acetolactate + NADPH + H(+) [RHEA:22068]
  (2R,3R)-2,3-dihydroxy-3-methylpentanoate + NADP(+) = (S)-2-ethyl-2-hydroxy-3-oxobutanoate + NADPH + H(+) [RHEA:13493]
  Cofactors: Mg(2+)
  Evidence for the pathway: by sequence model
Step 3 of 4: Dihydroxy-acid dehydratase, gene ilvD (SF3846), UniProt Q83PI6, EC 4.2.1.9
  (2R)-2,3-dihydroxy-3-methylbutanoate => 3-methyl-2-oxobutanoate + H2O [RHEA:24809]
  (2R,3R)-2,3-dihydroxy-3-methylpentanoate => (S)-3-methyl-2-oxopentanoate + H2O [RHEA:27694]
  Cofactors: [2Fe-2S] cluster, Mg(2+)
  Function: Functions in the biosynthesis of branched-chain amino acids. Catalyzes the dehydration of (2R,3R)-2,3-dihydroxy-3-methylpentanoate (2,3-dihydroxy-3-methylvalerate) into 2-oxo-3-methylpentanoate (2-oxo-3-methylvalerate) and of (2R)-2,3-dihydroxy-3-methylbutanoate (2,3-dihydroxyisovalerate) into 2-oxo-3-methylbutanoate (2-oxoisovalerate), the penultimate precursor to L-isoleucine and L-valine, respectively.
  Evidence for the pathway: by sequence model

Pathway: L-valine biosynthesis (amino-acid biosynthesis) in Shigella flexneri.
